MMP16 (Homo sapiens): relations recorded in Comparative Toxicogenomics Database
Gene-to-gene relations here were derived automatically, often by joining two papers through a shared chemical. They need not mean that one gene acts on the other.

MMP16 has its expression controlled by NOG [PMID 27188386].
MMP16 is affected by 17beta-estradiol [PMID 20226447, 21185374]; 17beta-hydroxy-17-methylestra-4,9,11-trien-3-one [PMID 16751804]; 2-palmitoylglycerol [PMID 37199045]; 8-Br-cAMP [PMID 20147733]; Arsenic [PMID 25304211]; Arsenic Trioxide [PMID 25258189]; N-methyl-4-phenylpyridinium [PMID 24810058]; Resveratrol [PMID 19167446, 23557933]; Selenium [PMID 17390030]; acrylamide [PMID 32763439]; afimoxifene [PMID 21233418]; aflatoxin B1 [PMID 27153756]; aristolochic acid A [PMID 33212167]; benzo[a]pyrene [PMID 27901495]; bis(2-ethylhexyl) phthalate [PMID 31163220]; bisphenol A [PMID 31601247]; calcitriol [PMID 21592394]; chromium(6+) [PMID 30690063]; cisplatin [PMID 12066199]; cobalt dichloride [PMID 19320972]; colforsin daropate hydrochloride [PMID 16751804]; coumestrol [PMID 19167446]; dorsomorphin [PMID 27188386]; entinostat [PMID 26272509, 27188386]; estrogen [PMID 21233418].
MMP16 is affected by geldanamycin [PMID 26705709]; genistein [PMID 15754008]; mercury dibromide [PMID 26272509]; methotrexate [PMID 24449571]; methylmercury chloride [PMID 28001369]; mifepristone [PMID 17584828]; nickel sulfate [PMID 22714537]; paclitaxel [PMID 18058816]; paracetamol [PMID 29067470]; phenylmercury acetate [PMID 26272509, 27188386]; potassium chromate [PMID 22714537]; progesterone [PMID 20226447]; testosterone [PMID 21592394]; thimerosal [PMID 27188386]; trichostatin A [PMID 24935251, 26272509, 27188386]; valproic acid [PMID 23179753, 27188386, 29427782]; vorinostat [PMID 26272509, 27188386].